Relations of Homo sapiens MSRB1 in Comparative Toxicogenomics Database, through Pathway Commons
This database curates links between chemicals and genes. Its gene-to-gene pairs are inferred by rule, often only because both genes are linked to the same chemical, so the cited papers may not show a direct effect.

MSRB1 has its state changed by AQP7 [PMID 11972053, 32406909]; AQP9 [PMID 11972053, 19341753, 32406909]; AS3MT [PMID 28537708, 32406909]; CTSL [PMID 23968587, 32406909]; GSTO1 [PMID 16930657, 32406909]; PNP [PMID 12928150, 19248796, 32406909]; SLCO1B1 [PMID 16479312, 32406909].
MSRB1 is affected by 17beta-estradiol [PMID 22574217]; 2-methylcholine [PMID 21179406]; N(alpha)-methyl-L-tryptophan [PMID 31054353]; aflatoxin B1 [PMID 19770486, 20106945, 22100608]; all-trans-retinoic acid [PMID 33167477]; aristolochic acid A [PMID 33212167]; arsenite(3-) [PMID 32406909]; atrazine [PMID 22378314]; benzo[a]pyrene [PMID 23735875, 27901495, 32234424]; copper(II) chloride [PMID 17211630]; crocidolite asbestos [PMID 29523930]; cyclosporin A [PMID 20106945]; ethyl methanesulfonate [PMID 23649840]; formaldehyde [PMID 23649840]; isotretinoin [PMID 20436886]; lead(0) [PMID 28903495]; leflunomide [PMID 28988120]; methyl methanesulfonate [PMID 23649840]; nickel atom [PMID 23195993]; paracetamol [PMID 21420995, 29067470]; selenomethylselenocysteine [PMID 18514395]; sulforaphane [PMID 26833863]; sunitinib [PMID 31533062]; temozolomide [PMID 31758290]; uranium atom [PMID 15672453].
MSRB1 is affected by valproic acid [PMID 23179753, 25979313, 29154799].
MSRB1 is in a complex with G3BP1.